Curated chemical-gene interactions, Comparative Toxicogenomics Database
Organism: Mus musculus

The compound results in increased phosphorylation of protein:
- Akt1, Insr (PMID 21935427)

The compound results in increased expression of mRNA:
- Insr, Slc2a4 (PMID 21935427)

The compound results in increased expression of protein:
- Ppargc1a (PMID 21935427)

Interactions in context:
- [the compound co-treated with Dietary Fats] results in increased expression of ABCA1 mRNA (PMID 28549616)
- [the compound co-treated with Dietary Fats] results in increased expression of ABCA1 protein (PMID 28549616)
- the compound promotes the reaction [Dietary Fats results in increased expression of ABCB11 mRNA] (PMID 28549616)
- the compound promotes the reaction [Dietary Fats results in increased expression of ABCB11 protein] (PMID 28549616)
- [the compound co-treated with Dietary Fats] results in increased expression of ABCG1 mRNA (PMID 28549616)
- [the compound co-treated with Dietary Fats] results in increased expression of APOA1 protein (PMID 28549616)
- the compound promotes the reaction [Dietary Fats results in increased expression of CYP7A1 mRNA] (PMID 28549616)
- the compound promotes the reaction [Dietary Fats results in increased expression of CYP7A1 protein] (PMID 28549616)
- [the compound co-treated with Dietary Fats] results in increased expression of CYP8B1 mRNA (PMID 28549616)
- [the compound co-treated with Dietary Fats] results in increased expression of CYP8B1 protein (PMID 28549616)
- the compound analog inhibits the reaction [Antigens, Dermatophagoides results in increased expression of IL33 mRNA] (PMID 26304032)
- the compound analog inhibits the reaction [Antigens, Dermatophagoides results in increased expression of IL33 protein] (PMID 26304032)
- the compound analog inhibits the reaction [deoxynivalenol results in increased expression of IL33 mRNA] (PMID 26304032)
- the compound analog inhibits the reaction [deoxynivalenol results in increased expression of IL33 protein] (PMID 26304032)
- the compound inhibits the reaction [Dietary Fats results in increased expression of NR0B2 mRNA] (PMID 28549616)
- [the compound co-treated with Dietary Fats] results in increased expression of NR1H3 protein (PMID 28549616)
- the compound promotes the reaction [Dietary Fats results in increased expression of NR1H3 mRNA] (PMID 28549616)
- the compound inhibits the reaction [Dietary Fats results in increased expression of NR1H4 mRNA] (PMID 28549616)
- the compound inhibits the reaction [Dietary Fats results in increased expression of NR1H4 protein] (PMID 28549616)
- [the compound co-treated with Dietary Fats] results in decreased expression of NR5A2 mRNA (PMID 28549616)
- [the compound co-treated with Dietary Fats] results in increased expression of SCARB1 mRNA (PMID 28549616)
- [the compound co-treated with Dietary Fats] results in increased expression of SCARB1 protein (PMID 28549616)
- the compound inhibits the reaction [Dietary Fats results in increased expression of SLC10A1 mRNA] (PMID 28549616)

Effects on cell and tissue processes:
- the compound inhibits the reaction [Dietary Fats results in increased bile acid biosynthetic process], in Liver (PMID 28549616)
- the compound inhibits the reaction [Dietary Fats results in increased bile acid biosynthetic process], in Intestine, Small (PMID 28549616)
- the compound promotes the reaction [Dietary Fats results in increased bile acid biosynthetic process], in Gallbladder (PMID 28549616)
- the compound inhibits the reaction [Dietary Fats results in increased cholesterol biosynthetic process], in Liver (PMID 28549616)
- the compound inhibits the reaction [Dietary Fats results in increased cholesterol biosynthetic process], in Plasma (PMID 28549616)
- [2,3,7,8-tetrachlorodibenzofuran affects modulation by symbiont of host process] which results in decreased abundance of the compound, in Feces (PMID 25768209)
- AHR protein promotes the reaction [[2,3,7,8-tetrachlorodibenzofuran affects modulation by symbiont of host process] which results in decreased abundance of the compound], in Feces (PMID 25768209)

Compound: Oligosaccharides (MeSH D009844)
